NAG1 (SGD:S000028636)
GO-CAM causal activity model. Organism: Saccharomyces cerevisiae S288C.

Annotated activities:
- NAG1 acts in cell wall biogenesis [mutant phenotype: PMID 18310357]
- NAG1 has no recorded molecular function [no data found: GO_REF:0000015]
Other statements:
- NAG1 (located in cell periphery) [high throughput direct assay: PMID 26928762]
- NAG1 (located in plasma membrane) [direct assay: PMID 18310357]